Lipid emulsions – Guidelines on Parenteral Nutrition, Chapter 6
Lipid emulsions – Guidelines on Parenteral Nutrition, Chapter 6. M. Adolph, et al. Ger Med Sci. 2009;7:Doc22. PMC2795378, F1

. Eicosanoids synthesis pathways. Depending on the fatty acid content of cellular membranes lipid mediators with different pro-inflammatory potency or pro-resolving properties are generated from omega-3 or omega-6 polyunsaturated fatty acids via the cyclooxygenase or lipoxygenase pathway. Pro-inflammatory arachidonic acid (AA)-derived 5-series leukotrienes, 2-series prostanoids, and thromboxane A2 and eicosapentaenoic acid derived 3-series prostanoids and 5-series leukotrienes with largely reduced inflammatory properties. Pro-resloving lipoxins derive from AA while resolvins and protectins are generated from EPA.

Possible Homo sapiens genes, matched automatically to the figure's text: COX6A2, COX6B1, COX7A2, COX7A1, COX8A, COX11, COX5A, COX17, COX7B2, COX10, COX15, COX6A1, COX4I1, COX6B2, PDCD1, COX4I2, COX5B, COX7B, COX8C, LTB
